PCF11 (SGD:S000002636)
Organism: Saccharomyces cerevisiae S288C
Type: Gene Ontology causal activity model

Annotated activities:
- PCF11 has RNA polymerase II complex binding [PMID 12727883]
- PCF11 has RNA polymerase II complex binding; input RPO21 [PMID 15998810]
- PCF11 has mRNA binding [PMID 15998810]
- PCF11 acts in termination of RNA polymerase II transcription, exosome-dependent [PMID 12819204]
- PCF11 acts in termination of RNA polymerase II transcription, poly(A)-coupled [PMID 12819204]
- PCF11 acts in termination of RNA polymerase II transcription [PMID 12727883]
- PCF11 has zinc ion binding [PMID 30358795]
Other statements:
- PCF11 (located in cytosol) [PMID 22932476]
- PCF11 (located in nucleus) [PMID 22932476]
- PCF11 (part of mRNA cleavage factor complex) [PMID 11344258]